Pyrilamine
Cavia porcellus, Comparative Toxicogenomics Database, MeSH D011738

Pyrilamine results in decreased activity of protein:
- HRH1 (PMID 15192105)

Interactions in context:
- GNA11 protein inhibits the reaction [Pyrilamine results in decreased abundance of Calcium] (PMID 15192105)
- HRH1 protein affects the reaction [GNA11 protein inhibits the reaction [Pyrilamine results in decreased abundance of Calcium]] (PMID 15192105)
- Pyrilamine binds to and results in decreased activity of [GNA11 protein binds to HRH1 protein] (PMID 15192105)
- mizolastine inhibits the reaction [Pyrilamine binds to HRH1 protein] (PMID 7612054)
- Pyrilamine binds to and results in decreased activity of HRH1 protein (PMID 7612054)
- Pyrilamine inhibits the reaction [mizolastine binds to HRH1 protein] (PMID 7612054)
